MNXR175803: RXN-10677.c

Reaction: N(1)-(3,4-dihydroxybenzoyl)-N(8)-citryl-spermidine (MNXM12409) + H(+) (MNXM1) + a holo-[AsbD acyl-carrier protein] (MNXM7434) = O-[S-(3,4-dihydroxybenzoyl)pantetheine-4'-phosphoryl]serine residue (MNXM6851) + N(8)-citryl-spermidine (MNXM8916)
Mass and charge balanced.
Compounds:
- N(1)-(3,4-dihydroxybenzoyl)-N(8)-citryl-spermidine (MNXM12409; chebi:149593), C20H28N3O9, charge -1, SMILES O=C([O-])CC(O)(CC(=O)NCCCC[NH2+]CCCNC(=O)C1=CC=C(O)C(O)=C1)C(=O)[O-]
- H(+) (MNXM1; mnx:PROTON), H, charge 1, SMILES [H+]
- a holo-[AsbD acyl-carrier protein] (MNXM7434; metacycM:Holo-AsbD-Proteins), C14H25N3O8PS*2, charge -1, SMILES [*]N[C@@H](COP(=O)([O-])OCC(C)(C)[C@@H](O)C(=O)NCCC(=O)NCCS)C([*])=O
- O-[S-(3,4-dihydroxybenzoyl)pantetheine-4'-phosphoryl]serine residue (MNXM6851; chebi:144963), C21H29N3O11PS*2, charge -1, SMILES [*]N[C@@H](COP(=O)([O-])OCC(C)(C)[C@@H](O)C(=O)NCCC(=O)NCCSC(=O)C1=CC=C(O)C(O)=C1)C([*])=O
- N(8)-citryl-spermidine (MNXM8916; chebi:149586), C13H25N3O6, charge 0, SMILES [NH3+]CCC[NH2+]CCCCNC(=O)CC(O)(CC(=O)[O-])C(=O)[O-]

The same reaction in each source database:
- ModelSEED rxn21035 (RXN-10677.c): 34-DHB-AsbD-Proteins + N-citryl-spermidine = H+ + 3,4-dihydroxybenzoate-spermidine-citrate + Holo-AsbD-Proteins
